EC 2.7.1.32: choline kinase (BRENDA) (part 5 of 7)
Reaction: ATP + choline = ADP + phosphocholine

Protein in Caenorhabditis elegans: studied in [Gee 2003, Peisach 2003, Yuan 2004, Aoyama 2004, Milanese 2006, Janardhan 2006]
Natural substrates and products in Caenorhabditis elegans: ATP + choline -> ADP + O-phosphocholine (initial step of the CDP-choline pathway, that yields phosphatidylcholine as final product, involved in mitogenic signaling transduction) [Yuan 2004, Aoyama 2004]
Substrates and products in Caenorhabditis elegans: ATP + choline -> ADP + O-phosphocholine [Gee 2003, Yuan 2004, Aoyama 2004, Milanese 2006, Janardhan 2006]; ATP + ethanolamine -> ADP + ethanolamine phosphate (poor substrate compared to choline) [Gee 2003]
Cofactors in Caenorhabditis elegans: ATP [Milanese 2006, Janardhan 2006]
Metals and ions in Caenorhabditis elegans: Mg2+ (required) [Gee 2003, Aoyama 2004, Janardhan 2006]; Mn2+ (poor substitute for Mg2+) [Gee 2003]; Mg2+ [Yuan 2004]; Ca2+ (required) [Janardhan 2006]
Inhibitors (-) in Caenorhabditis elegans: Ca2+ [Yuan 2004, Milanese 2006]; hemicholinium-3 [Milanese 2006]
KM in Caenorhabditis elegans: 0.7 mM for ATP (isozyme CKB-2, pH 10.0, 37°C) [Gee 2003]; 1.6 mM for choline (isozyme CKA-2, pH 10.0, 37°C) [Gee 2003]; 2.4 mM for ATP (isozyme CKA-2, pH 10.0, 37°C) [Gee 2003]; 13 mM for choline (isozyme CKB-2, pH 10.0, 37°C) [Gee 2003]; 0.4 mM for choline (N260A mutant enzyme, pH 10, 37°C) [Yuan 2004]; 0.7 mM for choline (R149A mutant enzyme, pH 10, 37°C) [Yuan 2004]; 0.7 mM for choline (S85T mutant enzyme, pH 10, 37°C) [Yuan 2004]; 0.8 mM for choline (E125D mutant enzyme, pH 10, 37°C) [Yuan 2004]; 0.8 mM for choline (N308Q mutant enzyme, pH 10, 37°C) [Yuan 2004]; 1 mM for ATP (C252S mutant enzyme, pH 10, 37°C) [Yuan 2004]; 1 mM for choline (C252S mutant enzyme, pH 10, 37°C) [Yuan 2004]; 1 mM for choline (N308D mutant enzyme, pH 10, 37°C) [Yuan 2004]; 1 mM for ATP (N308Q mutant enzyme, pH 10, 37°C) [Yuan 2004]; 1 mM for choline (N354A mutant enzyme, pH 10, 37°C) [Yuan 2004]; 1 mM for choline (wild type enzyme including His-tag, pH 10, 37°C) [Yuan 2004]; 1.1 mM for choline (E125A mutant enzyme, pH 10, 37°C) [Yuan 2004]; 1.2 mM for ATP (N354A mutant enzyme, pH 10, 37°C) [Yuan 2004]; 1.2 mM for choline (R149K mutant enzyme, pH 10, 37°C) [Yuan 2004]; 1.2 mM for choline (W387A mutant enzyme, pH 10, 37°C) [Yuan 2004]; 1.3 mM for ATP (D255D mutant enzyme, pH 10, 37°C) [Yuan 2004]; 1.5 mM for choline (N308A mutant enzyme, pH 10, 37°C) [Yuan 2004]; 1.5 mM for ATP (N308D mutant enzyme, pH 10, 37°C) [Yuan 2004]; 1.6 mM for choline (E125Q mutant enzyme, pH 10, 37°C) [Yuan 2004]; 1.6 mM for choline (H253A mutant enzyme, pH 10, 37°C) [Yuan 2004]; 1.6 mM for choline (wild type enzyme, pH 10, 37°C) [Yuan 2004]; 1.7 mM for ATP (E134A mutant enzyme, pH 10, 37°C) [Yuan 2004]; 1.7 mM for ATP (N87A mutant enzyme, pH 10, 37°C) [Yuan 2004]; 1.7 mM for choline (R111A mutant enzyme, pH 10, 37°C) [Yuan 2004]; 1.7 mM for ATP (wild type enzyme including His-tag, pH 10, 37°C) [Yuan 2004]; 1.8 mM for choline (E134A mutant enzyme, pH 10, 37°C) [Yuan 2004]; 1.8 mM for choline (N87A mutant enzyme, pH 10, 37°C) [Yuan 2004]; 1.9 mM for ATP (H253A mutant enzyme, pH 10, 37°C) [Yuan 2004]; 1.9 mM for ATP (S85T mutant enzyme, pH 10, 37°C) [Yuan 2004]; 2 mM for ATP (N308A mutant enzyme, pH 10, 37°C) [Yuan 2004]; 2.2 mM for ATP (E125D mutant enzyme, pH 10, 37°C) [Yuan 2004]; 2.2 mM for choline (E151A mutant enzyme, pH 10, 37°C) [Yuan 2004]; 2.2 mM for ATP (R149A mutant enzyme, pH 10, 37°C) [Yuan 2004]; 2.2 mM for ATP (W387A mutant enzyme, pH 10, 37°C) [Yuan 2004]; 2.3 mM for ATP (R149K mutant enzyme, pH 10, 37°C) [Yuan 2004]
KM in Caenorhabditis elegans: 2.4 mM for ATP (wild type enzyme, pH 10, 37°C) [Yuan 2004]; 2.5 mM for ATP (S86A mutant enzyme, pH 10, 37°C) [Yuan 2004]; 3 mM for choline (E320A mutant enzyme, pH 10, 37°C) [Yuan 2004]; 3.1 mM for ATP (N260A mutant enzyme, pH 10, 37°C) [Yuan 2004]; 3.2 mM for ATP (E125A mutant enzyme, pH 10, 37°C) [Yuan 2004]; 3.4 mM for choline (E303Q mutant enzyme, pH 10, 37°C) [Yuan 2004]; 3.6 mM for choline (E303D mutant enzyme, pH 10, 37°C) [Yuan 2004]; 4.2 mM for ATP (E125Q mutant enzyme, pH 10, 37°C) [Yuan 2004]; 4.5 mM for ATP (E151A mutant enzyme, pH 10, 37°C) [Yuan 2004]; 5 mM for choline (S86A mutant enzyme, pH 10, 37°C) [Yuan 2004]; 5.4 mM for choline (D255D mutant enzyme, pH 10, 37°C) [Yuan 2004]; 5.4 mM for ATP (E303A mutant enzyme, pH 10, 37°C) [Yuan 2004]; 6.9 mM for ATP (E303D mutant enzyme, pH 10, 37°C) [Yuan 2004]; 7 mM for ATP (R111A mutant enzyme, pH 10, 37°C) [Yuan 2004]; 8.8 mM for ATP (E303Q mutant enzyme, pH 10, 37°C) [Yuan 2004]; 10 mM for choline (E303A mutant enzyme, pH 10, 37°C) [Yuan 2004]; 45 mM for ATP (E320A mutant enzyme, pH 10, 37°C) [Yuan 2004]; 0.002 mM for choline (dimer) [Aoyama 2004]; 2.4 mM for ATP (dimer) [Aoyama 2004]
kcat in Caenorhabditis elegans: 0.24 s-1 for choline (N260A mutant enzyme, pH 10, 37°C) [Yuan 2004]; 0.25 s-1 for choline (D255D mutant enzyme, pH 10, 37°C) [Yuan 2004]; 2.4 s-1 for choline (W387A mutant enzyme, pH 10, 37°C) [Yuan 2004]; 2.6 s-1 for choline (N354A mutant enzyme, pH 10, 37°C) [Yuan 2004]; 7 s-1 for choline (E303A mutant enzyme, pH 10, 37°C) [Yuan 2004]; 9.8 s-1 for choline (S86A mutant enzyme, pH 10, 37°C) [Yuan 2004]; 20.8 s-1 for choline (N308A mutant enzyme, pH 10, 37°C) [Yuan 2004]; 21 s-1 for choline (E125A mutant enzyme, pH 10, 37°C) [Yuan 2004]; 27.1 s-1 for choline (R111A mutant enzyme, pH 10, 37°C) [Yuan 2004]; 29.7 s-1 for choline (N87A mutant enzyme, pH 10, 37°C) [Yuan 2004]; 31.4 s-1 for choline (E125Q mutant enzyme, pH 10, 37°C) [Yuan 2004]; 35.7 s-1 for choline (S85T mutant enzyme, pH 10, 37°C) [Yuan 2004]; 37.5 s-1 for choline (N308Q mutant enzyme, pH 10, 37°C) [Yuan 2004]; 38.7 s-1 for choline (E303D mutant enzyme, pH 10, 37°C) [Yuan 2004]; 38.9 s-1 for choline (R149A mutant enzyme, pH 10, 37°C) [Yuan 2004]; 42.9 s-1 for choline (H253A mutant enzyme, pH 10, 37°C) [Yuan 2004]; 58.7 s-1 for choline (E303Q mutant enzyme, pH 10, 37°C) [Yuan 2004]; 72.3 s-1 for choline (wild type enzyme including His-tag, pH 10, 37°C) [Yuan 2004]; 74 s-1 for choline (wild type enzyme, pH 10, 37°C) [Yuan 2004]; 79.9 s-1 for choline (E320A mutant enzyme, pH 10, 37°C) [Yuan 2004]; 84.3 s-1 for choline (C252S mutant enzyme, pH 10, 37°C) [Yuan 2004]; 84.6 s-1 for choline (N308D mutant enzyme, pH 10, 37°C) [Yuan 2004]; 87.9 s-1 for choline (R149K mutant enzyme, pH 10, 37°C) [Yuan 2004]; 89.2 s-1 for choline (E151A mutant enzyme, pH 10, 37°C) [Yuan 2004]; 97.3 s-1 for choline (E134A mutant enzyme, pH 10, 37°C) [Yuan 2004]; 130 s-1 for choline (E125D mutant enzyme, pH 10, 37°C) [Yuan 2004]
Specific activity in Caenorhabditis elegans: 2.4 µmol/min/mg (isozyme CKB-2, pH 10.0, 37°C) [Gee 2003]; 43 µmol/min/mg (isozyme CKA-2, pH 10.0, 37°C) [Gee 2003]
Localisation in Caenorhabditis elegans: cytosol [Janardhan 2006]
Variants in Caenorhabditis elegans: C252S (slightly increased turnover) [Yuan 2004]; D255A (no activity detectable) [Yuan 2004]; D255E (activity almost completely abolished) [Yuan 2004]; D255N (no activity detectable) [Yuan 2004]; D301A (no activity detectable) [Yuan 2004]; D301E (no activity detectable) [Yuan 2004]; D301N (no activity detectable) [Yuan 2004]; D313A (low expression level) [Yuan 2004]; E125A (reduced activity) [Yuan 2004]; E125D (increased turnover) [Yuan 2004]; E125Q (reduced activity) [Yuan 2004]; E134A (slightly increased turnover) [Yuan 2004]; E151A (slightly increased turnover) [Yuan 2004]; E303A (strongly reduced activity, increased Km for both substrates, strongly increased Km for Mg2+) [Yuan 2004]; E303D (reduced activity) [Yuan 2004]; E303Q (reduced activity) [Yuan 2004]; E320A (slightly increased turnover) [Yuan 2004]; H181A (low expression level) [Yuan 2004]; H253A (reduced activity) [Yuan 2004]; N260A (activity almost completely abolished, strongly increased Km for Mg2+) [Yuan 2004]; N308A (reduced activity) [Yuan 2004]; N308D (slightly increased turnover) [Yuan 2004]; N308Q (reduced activity) [Yuan 2004]; N354A (strongly reduced activity, only minor effect on Km for both substrates) [Yuan 2004]; N87A (reduced activity) [Yuan 2004]; R111A (reduced activity) [Yuan 2004]; R149A (reduced activity) [Yuan 2004]; R149K (slightly increased turnover) [Yuan 2004]; S85T (reduced activity) [Yuan 2004]; S86A (strongly reduced activity, increased Km for ATP) [Yuan 2004]; W387A (strongly reduced activity, only minor effect on Km for both substrates) [Yuan 2004]; D255A (omplete loss of activity) [Milanese 2006]; D255E (small residual activity) [Milanese 2006]; D255N (small residual activity) [Milanese 2006]; D301A (complete loss of activity) [Milanese 2006]; D301E (complete loss of activity) [Milanese 2006]; D301N (complete loss of activity) [Milanese 2006]; E125A (modest reduction of kcat and Km for ATP) [Milanese 2006]; E125D (no influence) [Milanese 2006]; E125Q (modest reduction of kcat and Km for ATP) [Milanese 2006]; E303A (strong reduction of the catalytic efficiency) [Milanese 2006]; E303D (small reduction of kcat) [Milanese 2006]; E303N (small reduction of kcat) [Milanese 2006]; E320A (reduction of ATP affinity and time instability) [Milanese 2006]; H253A (similar initial activity like wild type enzyme, but time instability) [Milanese 2006]; N254A (similar initial activity like wild type enzyme, but time instability) [Milanese 2006]; N260A (small residual activity) [Milanese 2006]
Variants in Caenorhabditis elegans: N308 A (small reduction of kcat) [Milanese 2006]; N308D (modest reduction of kcat) [Milanese 2006]; N308Q (modest reduction of kcat) [Milanese 2006]; N87A (small reduction of the catalytic efficiency) [Milanese 2006]; R111A (4-fold increase in Km for ATP) [Milanese 2006]; R149A (no influence) [Milanese 2006]; S86A (pronounced reduction of the catalytic efficiency) [Milanese 2006]; S86T (moderate reduction of the catalytic efficiency) [Milanese 2006]; W387A (strong reduction of kcat (30-fold)) [Milanese 2006]
Subunits in Caenorhabditis elegans: isoform CKB-2: x * 40600, SDS-PAGE, x * 42000, deduced from gene sequence [Gee 2003]; dimer (isoform CKA-2: x * 48600, SDS-PAGE, x * 49000, deduced from gene sequence) [Gee 2003]; dimer (homodimer, crystal structure) [Peisach 2003]; dimer (2 * 51000, recombinant enzyme including His-tag, SDS-PAGE, native mass by gel filtration) [Yuan 2004]; oligomer (mainly dimers) [Aoyama 2004]
Molecular weight in Caenorhabditis elegans: 40600 Da (isoform CKB-2: x * 40600, SDS-PAGE, x * 42000, deduced from gene sequence) [Gee 2003]; 42000 Da (isoform CKB-2: x * 40600, SDS-PAGE, x * 42000, deduced from gene sequence) [Gee 2003]; 48600 Da (isoform CKA-2: x * 48600, SDS-PAGE, x * 49000, deduced from gene sequence) [Gee 2003]; 49000 Da (isoform CKA-2: x * 48600, SDS-PAGE, x * 49000, deduced from gene sequence) [Gee 2003]; 51000 Da (2 * 51000, recombinant enzyme including His-tag, SDS-PAGE, native mass by gel filtration) [Yuan 2004]; 42000 Da [Janardhan 2006]
pH optimum in Caenorhabditis elegans: 10 (isoform CKA-2) [Gee 2003]; 10 [Yuan 2004]
Crystal structure in Caenorhabditis elegans: homodimer [Peisach 2003]
Cloning in Caenorhabditis elegans: 7 different genes, cloned 5 [Gee 2003]; native and mutant enzymes expressed as His-tag fusion protein in Sf9 cells [Yuan 2004]
Purification in Caenorhabditis elegans: isoforms CKA-2, CKB-2 [Gee 2003]; recombinant enzymes using His-tag [Yuan 2004]
Names used in Caenorhabditis elegans: at least four genes encoding active choline kinase [Yuan 2004]; CKA-2 [Milanese 2006]; ckb [Janardhan 2006]

Protein in Mus musculus: studied in [Upreti 1976, Liao 2006, Janardhan 2006, Wu 2010]; isoforms alpha1, alpha2, beta [Aoyama 2002]; Chka (O54804) (isoforms alpha, beta) [Aoyama 2000]; Chkb (Q54AG5) (Chkb (Q54AG5): subtype alpha; Chkb (Q54AG5): subtype beta) [Rodriguez-Gonzalez 2003]; embryo [Aoyama 2004]; Chka (O54804) [Aoyama 2007]; knock-out mice, heterozygous, +/-choline kinase alpha deficient [Aoyama 2008]
Reaction and mechanism in Mus musculus: ATP + choline = ADP + phosphocholine (choline kinase and ethanolamine kinase are 2 distinct enzymes) [Upreti 1976]
Natural substrates and products in Mus musculus: ATP + choline -> ADP + O-phosphocholine (initial step of the Kennedy pathway, that yields phosphatidylcholine as final product, involved in mitogenic signaling transduction) [Rodriguez-Gonzalez 2003]; ATP + choline -> ADP + O-phosphocholine (initial step of the CDP-choline pathway, that yields phosphatidylcholine as final product, involved in mitogenic signaling transduction, involved in cell stress response) [Aoyama 2004]; choline + ATP -> phosphocholine + ADP (first enzyme in the CDP-choline (Kennedy) pathway for the biosynthesis of phosphatidylcholine; product: choline kinase supply phosphocholine for the biosynthesis of phosphatidylcholine that is essential for growth and cell division) [Aoyama 2007]; choline + ATP -> phosphocholine + ADP (catalyzes the first phosphorylation reaction in the Kennedy pathway (biosynthesis of the major membrane phospholipid phosphatidylcholine)) [Aoyama 2008]
Substrates and products in Mus musculus: ATP + choline -> ADP + O-phosphocholine [Upreti 1976, Rodriguez-Gonzalez 2003, Aoyama 2004, Liao 2006, Janardhan 2006]; ATP + choline -> ADP + phosphocholine [Wu 2010]
Cofactors in Mus musculus: ATP [Liao 2006, Janardhan 2006, Aoyama 2007]
Metals and ions in Mus musculus: Mg2+ (required) [Rodriguez-Gonzalez 2003, Aoyama 2004, Janardhan 2006]; Mg2+ (required for activity) [Liao 2006]; Ca2+ (required) [Janardhan 2006]
Activators (+) in Mus musculus: carbon tetrachloride (CCl4, major increase in the transcript for choline kinase alpha expression in livers from mice 3 h and 6 h after administration of carbon tetrachloride. CK-beta is unaffected by the carbon tetrachloride treatment. Choline kinase activity is induced in murine livers by carbon tetrachloride as a result of an increase in the expression of the mRNA for CK-alpha and Ck-alpha protein.) [Aoyama 2007]; carbon tetrachloride (CK activity is induced by carbon tetrachloride as a result of an increase in the expression of the mRNA for CK alpha and CK alpha protein. The transcriptional activity of CK alpha was markedly increased 3 h and 6 h after treatment with carbon tetrachloride. Carbon tetrachloride promotes the expression of the transcription factor activator protein 1 (AP-1) that increases CK expression and activity.) [Aoyama 2007]
Inhibitors (-) in Mus musculus: 5,5'-dithiobis(2-nitrobenzoic acid) [Rodriguez-Gonzalez 2003]; adenosine (competitive with MgATP2-) [Rodriguez-Gonzalez 2003]; Choline analogues (several compounds tested and found to be inhibitory) [Rodriguez-Gonzalez 2003]; hemicholinium (HC-3) [Rodriguez-Gonzalez 2003]; KF [Rodriguez-Gonzalez 2003]; N-ethylmaleimide [Rodriguez-Gonzalez 2003]; stearoyl-CoA [Rodriguez-Gonzalez 2003]; the lethality of the homozygous choline kinase alpha knock-out mice embryos indicates the indispensable role of CK-alphain early embryogenesis [Aoyama 2008]
KM in Mus musculus: 0.032 mM for choline (isozyme CK-beta) [Liao 2006]; 0.055 mM for choline (isozyme CK-alpha1/beta) [Liao 2006]; 0.083 mM for choline (isozyme CK-alpha) [Liao 2006]; 0.157 mM for choline (N-terminal truncated enzyme version of CK-beta) [Liao 2006]
Specific activity in Mus musculus: 0.000139 µmol/min/mg (skeletal muscle, hindlimbs of +/+ CK-alpha mice, supernatant of tissue homogenates are incubated in volume of 0.100 ml of reaction buffer at 37°C for 30 min. The reaction product, phosphocholine, is separated using an AG1-X8 column.To determine the activity of each CK isoform, supernatant fractions are treated with an antisera raised against GST (control), GST-CK-alpha or GST-CK-beta fusion proteins combined with protein A-Sepharose overnight at 4°C, and the supernatant is used.) [Aoyama 2008]
Function in Mus musculus: malfunction (deletion of choline kinase gene Chkb results in neonatal forelimb bone deformity and hindlimb muscular dystrophy. The virtual elimination of all choline kinase activity in hindlimb muscle of Chkb-/- mice is not compensated by isoform CKalpha activity and muscular dystrophy develops. In contrast, in forelimb muscles of these mice, the 50% of total choline kinase activity remaining (due to isoform CKalpha), and the increased activity of CTP:phosphocholine cytidylyltransferase, ensure that the amount of phosphocholine is not reduced so that only minimal signs of muscular dystrophy develop as the mice age) [Wu 2010]
Expression in Mus musculus: down-regulated (choline kinase activity in forelimb and hindlimb muscle decreases with increasing age from 1 to 8 weeks) [Wu 2010]
Localisation in Mus musculus: microsome [Upreti 1976]; cytosol [Rodriguez-Gonzalez 2003, Janardhan 2006]; nucleus [Aoyama 2007]; cytosol (assay at) [Aoyama 2008]
Source tissue in Mus musculus: liver [Aoyama 2002, Aoyama 2008]; heart (high expression of the beta subtype) [Aoyama 2004]; hepatocyte [Aoyama 2004]; liver (high expression of the alpha and beta subtype) [Aoyama 2004]; testis (high expression of the alpha subtype) [Aoyama 2004]; testis [Janardhan 2006, Aoyama 2008]; Hepa-1 cell [Aoyama 2007]; hepatoma cell line (Hepa-1) [Aoyama 2007]; liver (from male mice C57B16 (12 weeks old)) [Aoyama 2007]; liver (Male C57Bl6 mice (12 weeks old) are injected intraperitoneally with carbon tetrachloride dissolved in olive oil at the dosage of 3 ml/kg. Mice are killed at indicated times and the livers quickly removed.) [Aoyama 2007]; skeletal muscle (forelimb, hindlimb) [Aoyama 2008]; skeletal muscle (choline kinase beta is the major isoform in hindlimb muscle and contributes more to choline kinase activity, while choline kinase alpha is predominant in forelimb muscle and contributes more to choline kinase activity) [Wu 2010]
Subunits in Mus musculus: active form of enzyme consists of alpha/beta hetero-oligomers with small parts of activity expressed by alpha/alpha or beta/beta homo-oligomers [Aoyama 2002]; oligomer (subtype alpha, mainly dimers and tetramers, x * 50000-52000) [Rodriguez-Gonzalez 2003]; oligomer (subtype beta, mainly dimers and tetramers, x * 42000) [Rodriguez-Gonzalez 2003]; dimer (2 * 50000-52000, different molecular weights for splicing variants of the alpha subtype, 20% of enzyme activity, 2 * 45000, beta subtype, 20% of enzyme activity, heterodimer of both subtypes, 1 * 50000-52000 + 1 * 45000, 60% of enzyme activity) [Aoyama 2004]; dimer (60% of the active enzyme exists as homodimer and 20% as heterodimer) [Liao 2006]; homotetramer (4 * 13000) [Janardhan 2006]
Molecular weight in Mus musculus: 42000 Da (subtype beta, mainly dimers and tetramers, x * 42000) [Rodriguez-Gonzalez 2003]; 45000 Da (2 * 50000-52000, different molecular weights for splicing variants of the alpha subtype, 20% of enzyme activity, 2 * 45000, beta subtype, 20% of enzyme activity, heterodimer of both subtypes, 1 * 50000-52000 + 1 * 45000, 60% of enzyme activity) [Aoyama 2004]; 13000 Da (4 * 13000) [Janardhan 2006]; 52000 Da [Janardhan 2006]
pH optimum in Mus musculus: 8.8 (assay at) [Aoyama 2008]
Temperature optimum in Mus musculus: 37 °C (assay at) [Aoyama 2008]
Cloning in Mus musculus: encoding isozymes alpha, beta [Aoyama 2000]; parts of the alpha and beta subtype expressed as GST-fusion protein in Escherichia coli, alpha and beta subtype coexpressed in COS-7 cells [Aoyama 2004]; expressed in COS-7 cells [Liao 2006]; expression in COS-7 cells [Liao 2006]; a series of luciferase vectors that contained the CKalpha promoter and ranged from +57 to -3840 bp is constructed. The vectors are cotransfected into hepa-1 cells with the renilla luciferase expression vector as a control [Aoyama 2007]; To identify the region of the CK apha promoter that is important to regulate its transcription, a series of luciferase vectors that contained the CK alpha promoter and ranged from +57 to -3840 bp are constructed. The vectors are cotransfected into Hepa-1 cells with the renilla luciferase expression vector as a control [Aoyama 2007]; A mouse embryonic stem cell line (XH252, strain 129/OlaHsd) with an insertional mutation in choline kinase alpha is created in a gene-trapping prgram. The vector, pGT1Lxf, is designed to create an in-frame fusion between the 5' exons of the trapped gene and a reporter, betageo (a fusion of beta-galactosidase and neomycin phosphotransferase 2). CK-alpha spans 12 exons on mouse chromosome 19. The insertional mutation in XH252 occurred in intron 5. Thus, the gene-trapped locus is predicted to yield a fusion transcript containing exons 1-5 of CK-alpha and betageo. The embryonic stem cells are injected into C57BL/6 blastocysts to create chimeric mice, which are bred with C57BL/6 mice to generate heterozygous (+/-) CK-alpha-deficient mice. All mice had a mixed genetic background. The mice are weaned at 21 days of age, housed in a barrier facility with a 12-h light-dark cycle, and fed chow containing 4.5% fat. Creating of mice lacking CK- alpha with an embryonic stem cell line containing an insertional mutation in the gene for CK-alpha. Embryos homozygous for the mutant CK-alpha allele are recovered at the blastocyst stage, but not at embryonic day 7.5, indicating that CK-alpha is crucial for the early development of mouse embryos. [Aoyama 2008]
Purification in Mus musculus: recombinant proteins using GST-tag [Aoyama 2004]
Names used in Mus musculus: two subtypes identified which are named alpha and beta (ChoKalpha and ChoKbeta), alpha subtype displays two splicing variants names alpha1 and alpha2 [Rodriguez-Gonzalez 2003]; alpha and beta subtype [Aoyama 2004]; CK-alpha [Liao 2006, Aoyama 2008]; CK-alpha1/beta [Liao 2006]; CK-beta [Liao 2006, Aoyama 2007]; Chka [Janardhan 2006]; ChoK [Janardhan 2006]; choline kinase alpha [Janardhan 2006, Aoyama 2007, Aoyama 2008]; choline kinase [Aoyama 2007]; CK [Aoyama 2007, Aoyama 2008]; CK-alpha1 [Aoyama 2007]; CK-alpha2 [Aoyama 2007]; choline kinase alpha (isoform) [Wu 2010]; choline kinase beta (isoform) [Wu 2010]; CKalpha (isoform) [Wu 2010]; CKbeta (isoform) [Wu 2010]

Protein in Saccharomyces cerevisiae: studied in [Wittenberg 1953, Brostrom 1973, Clary 1987, Yamashita 1997, Yu 2002, Kim 1998, Aoyama 2004, Janardhan 2006, Choi 2005, Soto 2008]
Reaction and mechanism in Saccharomyces cerevisiae: ATP + choline = ADP + phosphocholine (random bi-bi mechanism) [Brostrom 1973]; ATP + choline = ADP + phosphocholine (choline kinase and ethanolamine kinase are identical) [Yamashita 1997]; ATP + choline = ADP + phosphocholine (sequential bi bi reaction) [Kim 1998]
Natural substrates and products in Saccharomyces cerevisiae: ATP + choline -> ADP + O-phosphocholine (initial enzyme of the CDP-choline pathway and the CDP-ethanolamine pathway) [Yamashita 1997]; ATP + choline -> ADP + O-phosphocholine (initial step of the CDP-choline pathway, that yields phosphatidylcholine as final product, involved in mitogenic signaling transduction) [Aoyama 2004]; choline + ATP -> phosphocholine + ADP (The induction of CKI1 expression in zinc-depleted cells translated into increased choline kinase activity in vitro and in vivo and in an increase in phosphatidylcholine synthesis via the Kennedy pathway) [Soto 2008]
Substrates and products in Saccharomyces cerevisiae: ATP + choline -> ADP + O-phosphocholine [Wittenberg 1953, Brostrom 1973, Clary 1987, Yamashita 1997, Yu 2002, Aoyama 2004, Janardhan 2006, Choi 2005]; N,N-diethylethanolamine + ATP -> ADP + N,N-diethylethanolamine phosphate [Wittenberg 1953]; N,N-dimethylethanolamine + ATP -> ADP + N,N-dimethylethanolamine phosphate [Wittenberg 1953]; N-monoethylethanolamine + ATP -> ADP + N-monoethylethanolamine phosphate [Wittenberg 1953]; N-monomethylethanolamine + ATP -> ADP + N-monomethylethanolamine phosphate [Wittenberg 1953]; specificity overview [Clary 1987, Yamashita 1997]; N,N,N-triethylethanolamine + ATP -> ADP + N,N,N-triethylethanolamine phosphate (weak) [Clary 1987]; N,N-diethyl-N-methylethanolamine + ATP -> ADP + N,N-diethyl-N-methylethanolamine phosphate (weak) [Clary 1987]; N,N-dimethyl-N-propylethanolamine + ATP -> ADP + N,N-dimethyl-N-propylethanolamine phosphate [Clary 1987]; ATP + choline <=> ADP + O-phosphocholine [Kim 1998]; ATP + ethanolamine -> ADP + ethanolamine phosphate (poor substrate compared to choline) [Kim 1998]
Cofactors in Saccharomyces cerevisiae: ATP [Janardhan 2006, Choi 2005, Soto 2008]
Metals and ions in Saccharomyces cerevisiae: Mg2+ (required) [Wittenberg 1953, Kim 1998, Aoyama 2004, Janardhan 2006]; Ca2+ (required) [Janardhan 2006]
Activators (+) in Saccharomyces cerevisiae: cysteine (omission of cysteine decreases the reaction rate by 40%) [Wittenberg 1953]; Zinc (intacellular zinc depletion resulted in a concentration-dependent induction of CKI1 expression) [Soto 2008]
Inhibitors (-) in Saccharomyces cerevisiae: 5,5'-dithiobis(2-nitrobenzoic acid) [Brostrom 1973]; Acetylcholine [Brostrom 1973]; ADP [Brostrom 1973]; N-ethylmaleimide [Brostrom 1973]; phosphorylcholine [Brostrom 1973]; ADP (50% inhibition at 0.32 mM, in a positive cooperative manner) [Kim 1998]
KM in Saccharomyces cerevisiae: 0.14 mM for ATP (pH 8.5, 25°C) [Brostrom 1973]; 0.09 mM for ATP (pH 9.5, 30°C) [Kim 1998]; 0.27 mM for choline (pH 9.5, 30°C) [Kim 1998]; 0.09 mM for ATP [Aoyama 2004]; 0.27 mM for choline [Aoyama 2004]
kcat in Saccharomyces cerevisiae: 2.55 s-1 for choline (per subunit) [Kim 1998]
Specific activity in Saccharomyces cerevisiae: The specific activity of choline kinase in wild type zinc-depleted cells is 2.7fold greater when compared with the activity from cells grown with 1.5 microM ZnSO4. Choline kinase activity is measured in a reaction mixture that contains 67 mM glycine-NaOH, 5 mM (methyl-14C)choline, 5 mM ATP, 10mM MgSO4 and 1.3 mM dithiothreitol. The radiolabeled product phosphocholine, is separated from the substrate by precipitation of choline as a reineckate salt. [Soto 2008]
Localisation in Saccharomyces cerevisiae: cytosol [Yamashita 1997, Kim 1998, Janardhan 2006]
Source tissue in Saccharomyces cerevisiae: yeast form (strains W303-1A,DY1457, ZHY6, ZHY3, SH304, SH303, SH307) [Soto 2008]
Post-translational modification in Saccharomyces cerevisiae: enzyme activity is regulated via phosphorylation at S30 and/or S85 by protein kinase A [Yu 2002]
Variants in Saccharomyces cerevisiae: S30A (specific activity reduced by 44%, phosphorylation reduced by 70%) [Yu 2002]; S30A/S85A (specific activity reduced by 60%, phosphorylation reduced by 83%) [Yu 2002]; S85A (specific activity reduced by 8%, phosphorylation reduced by 17%) [Yu 2002]; S25A (mutation results in 32% decrease of phosphatidylcholine synthesis compared to the wild type enzyme) [Choi 2005]; S25D (mutation results in 14% increase of phosphatidylcholine synthesis compared to the wild type enzyme) [Choi 2005]
Subunits in Saccharomyces cerevisiae: dimer (2 * 73000, SDS-PAGE, 2 * 66300, deduced from gene sequence, enzyme exists also as tetramer and octamer whose amounts increase in the presence of ATP) [Kim 1998]; tetramer (2 * 73000, SDS-PAGE, 2 * 66300, deduced from gene sequence, enzyme exists also as dimer and octamer, amount of tetramer and octamer increases in the presence of ATP) [Kim 1998]; oligomer (dimers, tetramers and octamers) [Aoyama 2004]; monomer (1 * 66000) [Janardhan 2006]
Molecular weight in Saccharomyces cerevisiae: 67000 Da (gel filtration) [Brostrom 1973]; 66300 Da (2 * 73000, SDS-PAGE, 2 * 66300, deduced from gene sequence, enzyme exists also as tetramer and octamer whose amounts increase in the presence of ATP) [Kim 1998]; 66300 Da (2 * 73000, SDS-PAGE, 2 * 66300, deduced from gene sequence, enzyme exists also as dimer and octamer, amount of tetramer and octamer increases in the presence of ATP) [Kim 1998]; 73000 Da (2 * 73000, SDS-PAGE, 2 * 66300, deduced from gene sequence, enzyme exists also as tetramer and octamer whose amounts increase in the presence of ATP) [Kim 1998]; 73000 Da (2 * 73000, SDS-PAGE, 2 * 66300, deduced from gene sequence, enzyme exists also as dimer and octamer, amount of tetramer and octamer increases in the presence of ATP) [Kim 1998]; 66000 Da (1 * 66000) [Janardhan 2006]
pH optimum in Saccharomyces cerevisiae: 8-9.5 [Wittenberg 1953]; 9.5 [Kim 1998]; 9.5 (assay at) [Soto 2008]
Temperature optimum in Saccharomyces cerevisiae: 25 °C (assay at) [Brostrom 1973]; 30 °C [Kim 1998]
pH stability in Saccharomyces cerevisiae: 5.5-10 (inactivation below and above) [Wittenberg 1953]; 5 (or below, 2-3 h, 90% or more loss of activity, crude enzyme extract) [Brostrom 1973]
Thermal stability in Saccharomyces cerevisiae: 30 °C (40 min, without Mg2+, 80% loss of activity, + 15 mM Mg2+, 9% loss of activity) [Brostrom 1973]; 39 °C (10 min, 15 mM Mg2+, 50% loss of activity) [Brostrom 1973]
Stability in Saccharomyces cerevisiae: choline, ATP, bovine serum albumin and changes in ionic strength do not contribute to the stability of choline kinase [Brostrom 1973]; loss of activity upon freezing and thawing [Brostrom 1973]
Storage in Saccharomyces cerevisiae: 0°C, 10 mM Tris actetate, pH 7.2, 13 mM 2-mercaptoethanol, 1 mM EGTA, 15 mM MgCl2, stable for 1 week [Brostrom 1973]
Cloning in Saccharomyces cerevisiae: overview [Yamashita 1997]; expressed in Sf9 cells [Choi 2005]; plasmid maintenance and amplification are performed in Escherichia coli strain DH5 alpha [Soto 2008]
Purification in Saccharomyces cerevisiae: overview [Yamashita 1997]; recombinant enzyme, from Sf-9 insect cells [Kim 1998]; Con A column chromatography, Affi-Gel Blue gel filtration and Mono Q column chromatography [Choi 2005]
Names used in Saccharomyces cerevisiae: CKII [Janardhan 2006]; ChoK [Choi 2005]; choline kinase [Soto 2008]; CKI1 [Soto 2008]; CKI1-encoded choline kinase [Soto 2008]

References:
[Upreti 1976] Upreti, R.K.; Sanwal, G.G.; Krishnan, P.S. Likely individuality of the enzymes catalyzing the phosphorylation of choline and ethanolamine (1976), Arch. Biochem. Biophys., 174, 658-665.
[Wittenberg 1953] Wittenberg, J.; Kornberg, A. Choline phosphokinase (1953), J. Biol. Chem., 202, 431-444.
[Brostrom 1973] Brostrom, M.A.; Browning, E.T. Choline kinase from brewers yeast. Partial purification, properties, and kinetic mechanism (1973), J. Biol. Chem., 248, 2364-2371.
[Clary 1987] Clary, G.L.; Tsai, C.F.; Guynn, R.W. Substrate specificity of choline kinase (1987), Arch. Biochem. Biophys., 254, 214-221.
[Yamashita 1997] Yamashita, S.; Hosaka, K. Choline kinase from yeast (1997), Biochim. Biophys. Acta, 1348, 63-69.
[Gee 2003] Gee, P.; Kent, C. Multiple isoforms of choline kinase from Caenorhabditis elegans: cloning, expression, purification, and characterization (2003), Biochim. Biophys. Acta, 1648, 33-42.
[Yu 2002] Yu, Y.; Sreenivas, A.; Ostrander, D.B.; Carman, G.M. Phosphorylation of Saccharomyces cerevisiae Choline Kinase on Ser30 and Ser85 by Protein Kinase A Regulates Phosphatidylcholine Synthesis by the CDP-choline Pathway (2002), J. Biol. Chem., 277, 34978-34986.
[Kim 1998] Kim, K.H.; Voelker, D.R.; Flocco, M.T.; Carman, G.M. Expression, purification, and characterization of choline kinase, product of the CKI gene from Saccharomyces cerevisiae (1998), J. Biol. Chem., 273, 6844-6852.
[Aoyama 2002] Aoyama, C.; Ohtani, A.; Ishidate, K. Expression and characterization of the active molecular forms of choline/ethanolamine kinase-alpha and -beta in mouse tissues, including carbon tetrachloride-induced liver (2002), Biochem. J., 363, 777-784.
[Aoyama 2000] Aoyama, C.; Yamazaki, N.; Terada, H.; Ishidate, K. Structure and characterization of the genes for murine choline/ethanolamine kinase isozymes alpha and beta (2000), J. Lipid Res., 41, 452-464.
[Peisach 2003] Peisach, D.; Gee, P.; Kent, C.; Xu, Z. The crystal structure of choline kinase reveals a eukaryotic protein kinase fold (2003), Structure, 11, 703-713.
[Yuan 2004] Yuan, C.; Kent, C. Identification of critical residues of ATP kinase A2 from Caenorhabditis elegans (2004), J. Biol. Chem., 279, 17801-17809.
[Rodriguez-Gonzalez 2003] Rodriguez-Gonzalez, A.; Ramirez de Molina, A.; Benitez-Rajal, J.; Lacal, J.C. Phospholipase D and choline kinase: their role in cancer development and their potential as drug targets (2003), Prog. Cell Cycle Res., 5, 191-201.
[Aoyama 2004] Aoyama, C.; Liao, H.; Ishidate, K. Structure and function of choline kinase isoforms in mammalian cells (2004), Prog. Lipid Res., 43, 266-281.
[Liao 2006] Liao, H.; Aoyama, C.; Ishidate, K.; Teraoka, H. Deletion and alanine mutation analyses for the formation of active homo- or hetero-dimer complexes of mouse choline kinase-alpha and -beta (2006), Biochim. Biophys. Acta, 1761, 111-120.
[Milanese 2006] Milanese, L.; Espinosa, A.; Campos, J.M.; Gallo, M.A.; Entrena, A. Insight into the inhibition of human choline kinase: homology modeling and molecular dynamics simulations (2006), ChemMedChem, 1, 1216-1228.
[Janardhan 2006] Janardhan, S.; Srivani, P.; Sastry, G.N. Choline kinase: an important target for cancer (2006), Curr. Med. Chem., 13, 1169-1186.
[Choi 2005] Choi, M.G.; Kurnov, V.; Kersting, M.C.; Sreenivas, A.; Carman, G.M. Phosphorylation of the yeast choline kinase by protein kinase C. Identification of Ser25 and Ser30 as major sites of phosphorylation (2005), J. Biol. Chem., 280, 26105-26112.
[Aoyama 2007] Aoyama, C.; Ishidate, K.; Sugimoto, H.; Vance, D.E. Induction of choline kinase alpha by carbon tetrachloride (CCl4) occurs via increased binding of c-jun to an AP-1 element (2007), Biochim. Biophys. Acta, 1771, 1148-1155.
[Soto 2008] Soto, A.; Carman, G.M. Regulation of the Saccharomyces cerevisiae CKI1-encoded choline kinase by zinc depletion (2008), J. Biol. Chem., 283, 10079-10088.
[Aoyama 2008] Aoyama, C.; Young, S.G.; Vance, D.E. Early embryonic lethality caused by disruption of the gene for choline kinase alpha, the first enzyme in phosphatidylcholine biosynthesis (2008), J. Biol. Chem., 283, 1456-1462.
[Wu 2010] Wu, G.; Sher, R.; Cox, G.; Vance, D. Differential expression of choline kinase isoforms in skeletal muscle explains the phenotypic variability in the rostrocaudal muscular dystrophy mouse (2010), Biochim. Biophys. Acta, 1801, 446-454.